Candidate Homo sapiens genes, from OCR of the figure and alias matching: KDELR2, APC, CTNNB1, MIF, FLT3, DERL2, STAT3, CCND1

Caption: Signaling pathways of FAM134B in tumor-related diseases. FAM134B suppresses colorectal cancer by inhibiting EB1 and upregulating KDELR2 expression, which in turn activates the WNT/β-catenin pathway. FAM134B also upregulates MIF and p53 levels via the WNT/β-catenin pathway, influencing cell cycle regulation and mitochondrial function. Conversely, FAM134B acts as an oncogene in HCC, promoting tumorigenesis, EMT, and tumor metastasis through the AKT signaling pathway. Downregulation of FAM134B in HCC contributes to radiotherapy resistance by modulating the JAK/STAT3 pathway. Moreover, FAM134B suppresses the expression of ER stress-related degradation factors such as DERL2, EDEM1, SEL1L, and HDR1, thereby accelerating HCC progression
Paper: FAM134B in Cellular Homeostasis: Bridging Endoplasmic Reticulum-Phagy to Human Diseases. Ning Chen, et al. Int J Biol Sci. 2025;21(12). PMC12435581, F4
Pathway figure: Signaling pathways of FAM134B in tumor-related diseases
